Pathway figure: Mechanical regulation of bone remodeling
Paper: Mechanical regulation of bone remodeling. Lijun Wang, et al. Bone Res. 2022;10:16. PMC8857305, F4
Candidate Homo sapiens genes, from OCR of the figure and alias matching: LRP5, LRP6, SOST, GSK3B, MST1, LATS1, LATS2, POSTN, RHOA, ROR2, BMP2, SMAD5, SMAD1, SMAD4
Candidate Mus musculus genes, from OCR of the figure and alias matching: Lrp5, Lrp6, Sost, Gsk3b, Mst1, Lats1, Lats2, Postn, Lat, Rhoa, Ror2, Bmp2, Smad5, Smad1, Smad4

Caption: Mechanotransduction signaling pathways. a Wnt signaling pathway under mechanical loading and unloading conditions. Unloading can increase the expression of Sost and repress the expression of Postn, thus inhibiting osteogenic gene expression, while loading has the opposite effect. Wnt and RhoA/Rock/cytoskeleton have synergetic effects in the process of mechanotransduction. b MSCs favor a commitment to osteoblasts in the rigid matrix and adipocytes in the soft matrix. Several signaling pathways are involved in this lineage commitment, including cytoskeleton rearrangement, YAP/TAZ nuclear translocation, and BMP2/Smad activation.
